SERPINH1: innate immunity interactions
Curated in InnateDB. Organism: Homo sapiens.

ADRB2 physically associates with SERPINH1 (physical association). coimmunoprecipitation, epithelial cell, embryonic kidney cell line, PMID 23798571